Sorbitan oleate (INN)
KEGG drug D05895
Also called: Sorbitan monooleate (NF); Arlacel (TN)

Properties
* Formula: C24H44O6
* Exact mass: 428.3138
* Mol weight: 428.60

Efficacy
* Pharmaceutic aid (surfactant)

Cross-references
* CAS: 1338-43-8
* PubChem: 47207556
* LigandBox: D05895
* J-GLOBAL: J230.961K
